Reaction catalysed:
- guanosine(37) in tRNA + S-adenosyl-L-methionine = N(1)-methylguanosine(37) in tRNA + S-adenosyl-L-homocysteine + H(+)
Rhea reactions: guanosine(37) in tRNA + S-adenosyl-L-methionine = N(1)-methylguanosine(37) in tRNA + S-adenosyl-L-homocysteine + H(+) (RHEA:36899)

- Levilactobacillus brevis (strain ATCC 367 / BCRC 12310 / CIP 105137 / JCM 1170 / LMG 11437 / NCIMB 947 / NCTC 947) (Lactobacillus brevis): trmD (Q03RU7)
- Ligilactobacillus salivarius (strain UCC118) (Lactobacillus salivarius): trmD (Q1WU92)
- Limosilactobacillus fermentum (strain NBRC 3956 / LMG 18251) (Lactobacillus fermentum): trmD (B2GD25)
- Limosilactobacillus reuteri (strain DSM 20016) (Lactobacillus reuteri): trmD (A5VKN4)
- Limosilactobacillus reuteri subsp. reuteri (strain JCM 1112) (Lactobacillus reuteri): trmD (B2G818)
- Listeria innocua serovar 6a (strain ATCC BAA-680 / CLIP 11262): trmD (Q92AL6)
- Listeria monocytogenes serotype 4a (strain HCC23): trmD (B8DDW1)
- Listeria monocytogenes serotype 4b (strain CLIP80459): trmD (C1KW91)
- Listeria monocytogenes serotype 4b (strain F2365): trmD (Q71YM4)
- Listeria monocytogenes serovar 1/2a (strain ATCC BAA-679 / EGD-e): trmD (Q8Y6A3)
- Listeria welshimeri serovar 6b (strain ATCC 35897 / DSM 20650 / CCUG 15529 / CIP 8149 / NCTC 11857 / SLCC 5334 / V8): trmD (A0AJP7)
- Macaca fascicularis (Crab-eating macaque) (Cynomolgus monkey): TRMT5 (Q95KJ2)
- Macaca mulatta (Rhesus macaque): TRMT5 (F7GSQ4)
- Macrococcoides caseolyticum (strain JCSC5402) (Macrococcus caseolyticus): trmD (B9EBB9)
- Magnetococcus marinus (strain ATCC BAA-1437 / JCM 17883 / MC-1): trmD (A0L4Y8)
- Malacoplasma penetrans (strain HF-2) (Mycoplasma penetrans): trmD (Q8CXQ6)
- Mannheimia succiniciproducens (strain KCTC 0769BP / MBEL55E): trmD (Q65VG1)
- Marinomonas sp. (strain MWYL1): trmD (A6W1U0)
- Mesomycoplasma hyopneumoniae (strain 232) (Mycoplasma hyopneumoniae): trmD (Q601V6)
- Mesomycoplasma hyopneumoniae (strain 7448) (Mycoplasma hyopneumoniae): trmD (Q4A880)
- Mesomycoplasma hyopneumoniae (strain J / ATCC 25934 / NCTC 10110) (Mycoplasma hyopneumoniae): trmD (Q4AA53)
- Mesoplasma florum (strain ATCC 33453 / NBRC 100688 / NCTC 11704 / L1) (Acholeplasma florum): trmD (Q6F0S5)
- Mesorhizobium japonicum (strain LMG 29417 / CECT 9101 / MAFF 303099) (Mesorhizobium loti (strain MAFF 303099)): trmD (Q98EE1)
- Metamycoplasma arthritidis (strain 158L3-1) (Mycoplasma arthritidis): trmD (B3PMA2)
- Methanocaldococcus jannaschii (strain ATCC 43067 / DSM 2661 / JAL-1 / JCM 10045 / NBRC 100440) (Methanococcus jannaschii): trm5b (Q58293)
- Methylacidiphilum infernorum (isolate V4) (Methylokorus infernorum (strain V4)): trmD (B3DVH5)
- Methylibium petroleiphilum (strain ATCC BAA-1232 / LMG 22953 / PM1): trmD (A2SES8)
- Methylobacillus flagellatus (strain ATCC 51484 / DSM 6875 / VKM B-1610 / KT): trmD (Q1GYT8)
- Methylococcus capsulatus (strain ATCC 33009 / NCIMB 11132 / Bath): trmD (Q60BS1)
- Micrococcus luteus (strain ATCC 4698 / DSM 20030 / JCM 1464 / CCM 169 / CCUG 5858 / IAM 1056 / NBRC 3333 / NCIMB 9278 / NCTC 2665 / VKM Ac-2230) (Micrococcus lysodeikticus): trmD (C5CAH0)
- Microcystis aeruginosa (strain NIES-843 / IAM M-2473): trmD (B0JJC4)
- Moorella thermoacetica (strain ATCC 39073 / JCM 9320): trmD (Q2RJV4)
- Mus musculus (Mouse): Trmt5 (Q9D0C4)
- Mycobacterium bovis (strain ATCC BAA-935 / AF2122/97): trmD (P66969)
- Mycobacterium bovis (strain BCG / Pasteur 1173P2): trmD (A1KMQ0)
- Mycobacterium bovis (strain BCG / Tokyo 172 / ATCC 35737 / TMC 1019): trmD (C1AG21)
- Mycobacterium leprae (strain TN): trmD (O33017)
- Mycobacterium tuberculosis (strain ATCC 25177 / H37Ra): trmD (A5U6R1)
- Mycobacterium tuberculosis (strain ATCC 25618 / H37Rv): trmD (P9WFY7)
- Mycobacterium tuberculosis (strain CDC 1551 / Oshkosh): trmD (P9WFY6)
- Mycolicibacterium paratuberculosis (strain ATCC BAA-968 / K-10) (Mycobacterium paratuberculosis): trmD (Q73VN9)
- Mycoplasma capricolum subsp. capricolum (strain California kid / ATCC 27343 / NCTC 10154): trmD (Q2SRU7)
- Mycoplasma mobile (strain ATCC 43663 / 163K / NCTC 11711) (Mesomycoplasma mobile): trmD (Q6KHL5)
- Mycoplasma mycoides subsp. mycoides SC (strain CCUG 32753 / NCTC 10114 / PG1): trmD (Q6MTI1)
- Mycoplasmoides gallisepticum (strain R(low / passage 15 / clone 2)) (Mycoplasma gallisepticum): trmD (Q9RDV3)
- Mycoplasmoides genitalium (strain ATCC 33530 / DSM 19775 / NCTC 10195 / G37) (Mycoplasma genitalium): trmD (P47683)
- Mycoplasmoides pneumoniae (strain ATCC 29342 / M129 / Subtype 1) (Mycoplasma pneumoniae): trmD (P75132)
- Mycoplasmopsis agalactiae (strain NCTC 10123 / CIP 59.7 / PG2) (Mycoplasma agalactiae): trmD (A5IZ67)
- Mycoplasmopsis pulmonis (strain UAB CTIP) (Mycoplasma pulmonis): trmD (Q98Q98)
- Mycoplasmopsis synoviae (strain 53) (Mycoplasma synoviae): trmD (Q4A738)
- Mycosarcoma maydis (Corn smut fungus) (Ustilago maydis): TRM5 (Q4PHW2)
- Myxococcus xanthus (strain DK1622): trmD (Q1D6I2)
- Nanoarchaeum equitans (strain Kin4-M): taw22 (Q74NE4)
- Natranaerobius thermophilus (strain ATCC BAA-1301 / DSM 18059 / JW/NM-WN-LF): trmD (B2A2P2)
- Neisseria gonorrhoeae (strain ATCC 700825 / FA 1090): trmD (Q5FA59)
- Neisseria gonorrhoeae (strain NCCP11945): trmD (B4RIW3)
- Neisseria meningitidis serogroup A / serotype 4A (strain DSM 15465 / Z2491): trmD (Q9JVL0)
- Neisseria meningitidis serogroup B (strain ATCC BAA-335 / MC58): trmD (Q9K0K4)
- Neisseria meningitidis serogroup C (strain 053442): trmD (A9M2D1)
- Neisseria meningitidis serogroup C / serotype 2a (strain ATCC 700532 / DSM 15464 / FAM18): trmD (A1KSJ9)
- Neurospora crassa (strain ATCC 24698 / 74-OR23-1A / CBS 708.71 / DSM 1257 / FGSC 987): trm5 (F5HAU9)
- Nitratidesulfovibrio vulgaris (strain ATCC 29579 / DSM 644 / CCUG 34227 / NCIMB 8303 / VKM B-1760 / Hildenborough) (Desulfovibrio vulgaris): trmD (Q72DU3)
- Nitratiruptor sp. (strain SB155-2): trmD (A6Q549)
- Nitrobacter hamburgensis (strain DSM 10229 / NCIMB 13809 / X14): trmD (Q1QHI7)
- Nitrobacter winogradskyi (strain ATCC 25391 / DSM 10237 / CIP 104748 / NCIMB 11846 / Nb-255): trmD (Q3SNV6)
- Nitrosococcus oceani (strain ATCC 19707 / BCRC 17464 / JCM 30415 / NCIMB 11848 / C-107): trmD (Q3J8Y0)
- Nitrosomonas europaea (strain ATCC 19718 / CIP 103999 / KCTC 2705 / NBRC 14298): trmD (Q820K4)
- Nitrosospira multiformis (strain ATCC 25196 / NCIMB 11849 / C 71): trmD (Q2YBJ2)
- Nocardia farcinica (strain IFM 10152): trmD (Q5YS38)
- Nostoc punctiforme (strain ATCC 29133 / PCC 73102): trmD (B2JA48)
- Nostoc sp. (strain PCC 7120 / SAG 25.82 / UTEX 2576): trmD (Q8YQF1)
- Novosphingobium aromaticivorans (strain ATCC 700278 / DSM 12444 / CCUG 56034 / CIP 105152 / NBRC 16084 / F199): trmD (Q2G8H2)
- Oceanobacillus iheyensis (strain DSM 14371 / CIP 107618 / JCM 11309 / KCTC 3954 / HTE831): trmD (Q8CXH3)
- Oenococcus oeni (strain ATCC BAA-331 / PSU-1): trmD (Q04FP5)
- Oleidesulfovibrio alaskensis (strain ATCC BAA-1058 / DSM 17464 / G20) (Desulfovibrio alaskensis): trmD (Q313J9)
- Onion yellows phytoplasma (strain OY-M): trmD (Q6YQA4)
- Paenarthrobacter aurescens (strain TC1): trmD (A1R7G3)
- Paraburkholderia phymatum (strain DSM 17167 / CIP 108236 / LMG 21445 / STM815) (Burkholderia phymatum): trmD (B2JF31)
- Paraburkholderia phytofirmans (strain DSM 17436 / LMG 22146 / PsJN) (Burkholderia phytofirmans): trmD (B2T605)
- Paraburkholderia xenovorans (strain LB400): trmD (Q13VF0)
- Paracidovorax citrulli (strain AAC00-1) (Acidovorax citrulli): trmD (A1TND2)
- Parafrankia sp. (strain EAN1pec): trmD (A8L5A5)
- Paramagnetospirillum magneticum (strain ATCC 700264 / AMB-1) (Magnetospirillum magneticum): trmD (Q2VZV6)
- Paramecium tetraurelia: GSPATT00037147001 (A0CC46)
- Parastagonospora nodorum (strain SN15 / ATCC MYA-4574 / FGSC 10173) (Glume blotch fungus) (Phaeosphaeria nodorum): TRM5 (Q0UVC3)
- Pasteurella multocida (strain Pm70): trmD (Q9CLE1)
- Pectobacterium atrosepticum (strain SCRI 1043 / ATCC BAA-672) (Erwinia carotovora subsp. atroseptica): trmD (Q6D1U0)
- Pectobacterium carotovorum subsp. carotovorum (strain PC1): trmD (C6DCP9)
- Pediculus humanus subsp. corporis (Body louse): PHUM294360 (E0VLV0)
- Pediococcus pentosaceus (strain ATCC 25745 / CCUG 21536 / LMG 10740 / 183-1w): trmD (Q03FW3)
- Pelagibacter ubique (strain HTCC1062): trmD (Q4FP13)
- Pelotomaculum thermopropionicum (strain DSM 13744 / JCM 10971 / SI): trmD (A5D1J4)
- Persephonella marina (strain DSM 14350 / EX-H1): trmD (C0QQJ9)
- Phaeodactylum tricornutum (strain CCAP 1055/1): PHATRDRAFT_44373 (B7FTW3), PHATRDRAFT_47967 (B7G5J1)
- Phocaeicola vulgatus (strain ATCC 8482 / DSM 1447 / JCM 5826 / CCUG 4940 / NBRC 14291 / NCTC 11154) (Bacteroides vulgatus): trmD (A6L5G9)
- Photobacterium profundum (strain SS9): trmD (Q6LMV9)
- Photorhabdus laumondii subsp. laumondii (strain DSM 15139 / CIP 105565 / TT01) (Photorhabdus luminescens subsp. laumondii): trmD (Q7MB64)
- Physcomitrium patens (Spreading-leaved earth moss) (Physcomitrella patens): PHYPADRAFT_141055 (A9T6G5)
- Phytophthora infestans (strain T30-4) (Potato late blight agent): PITG_12867 (D0NLC2)
- Phytoplasma australiense: trmD (B1VAA9)
- Phytoplasma mali (strain AT): trmD (B3R0P2)
- Plasmodium falciparum (isolate 3D7): PFI0700c (C0H537)
- Plasmodium knowlesi (strain H): PKH_071150 (B3L2G0)
- Plasmodium vivax (strain Salvador I): PVX_099140 (A5K6L0)
- Polaromonas sp. (strain JS666 / ATCC BAA-500): trmD (Q12CW4)
- Polynucleobacter asymbioticus (strain DSM 18221 / CIP 109841 / QLW-P1DMWA-1) (Polynucleobacter necessarius subsp. asymbioticus): trmD (A4SW75)
- Polynucleobacter necessarius subsp. necessarius (strain STIR1): trmD (B1XVN1)
- Porphyromonas gingivalis (strain ATCC 33277 / DSM 20709 / CIP 103683 / JCM 12257 / NCTC 11834 / 2561): trmD (B2RMA5)
- Porphyromonas gingivalis (strain ATCC BAA-308 / W83): trmD (Q7MAV4)
- Prochlorococcus marinus (strain MIT 9215): trmD (A8G690)
- Prochlorococcus marinus (strain MIT 9312): trmD (Q319K9)
- Proteus mirabilis (strain HI4320): trmD (B4EUW6)
- Protochlamydia amoebophila (strain UWE25): trmD (Q6MDG9)
- Pseudarthrobacter chlorophenolicus (strain ATCC 700700 / DSM 12829 / CIP 107037 / JCM 12360 / KCTC 9906 / NCIMB 13794 / A6) (Arthrobacter chlorophenolicus): trmD (B8HA94)
- Pseudoalteromonas atlantica (strain T6c / ATCC BAA-1087): trmD (Q15VI7)
- Pseudoalteromonas translucida (strain TAC 125): trmD (Q3IEC7)
- Pseudomonas aeruginosa (strain ATCC 15692 / DSM 22644 / CIP 104116 / JCM 14847 / LMG 12228 / 1C / PRS 101 / PAO1): trmD (Q9HXQ1)
- Pseudomonas aeruginosa (strain LESB58): trmD (B7UYK8)
- Pseudomonas aeruginosa (strain UCBPP-PA14): trmD (Q02RL6)
- Pseudomonas entomophila (strain DSM 28517 / CCUG 61470 / CECT 7985 / L48): trmD (Q1I5Z0)
- Pseudomonas fluorescens (strain ATCC BAA-477 / NRRL B-23932 / Pf-5): trmD (Q4KHQ6)
- Pseudomonas fluorescens (strain Pf0-1): trmD (Q3KHJ2)
- Pseudomonas fluorescens (strain SBW25): trmD (C3K1G9)
- Pseudomonas paraeruginosa (strain DSM 24068 / PA7) (Pseudomonas aeruginosa (strain PA7)): trmD (A6V125)
- Pseudomonas putida (strain ATCC 47054 / DSM 6125 / CFBP 8728 / NCIMB 11950 / KT2440): trmD (Q88MV4)
- Pseudomonas putida (strain ATCC 700007 / DSM 6899 / JCM 31910 / BCRC 17059 / LMG 24140 / F1): trmD (A5W8C1)
- Pseudomonas putida (strain GB-1): trmD (B0KRI3)
- Pseudomonas putida (strain W619): trmD (B1JDE3)
- Pseudomonas savastanoi pv. phaseolicola (strain 1448A / Race 6) (Pseudomonas syringae pv. phaseolicola (strain 1448A / Race 6)): trmD (Q48LV8)
- Pseudomonas syringae pv. syringae (strain B728a): trmD (Q4ZWY7)
- Pseudomonas syringae pv. tomato (strain ATCC BAA-871 / DC3000): trmD (Q886V0)
- Psychrobacter arcticus (strain DSM 17307 / VKM B-2377 / 273-4): trmD (Q4FQ44)
- Psychrobacter cryohalolentis (strain ATCC BAA-1226 / DSM 17306 / VKM B-2378 / K5): trmD (Q1Q8A6)
- Psychrobacter sp. (strain PRwf-1): trmD (A5WBX0)
- Psychromonas ingrahamii (strain DSM 17664 / CCUG 51855 / 37): trmD (A1SZY6)
- Puccinia graminis f. sp. tritici (strain CRL 75-36-700-3 / race SCCL) (Black stem rust fungus): TRM5 (E3KWE1)
- Pyrococcus abyssi (strain GE5 / Orsay): taw22 (Q9V2G1), trm5b (Q9V0Q0)
- Ralstonia nicotianae (strain ATCC BAA-1114 / GMI1000) (Ralstonia solanacearum): trmD (Q8Y0V8)
- Renibacterium salmoninarum (strain ATCC 33209 / DSM 20767 / JCM 11484 / NBRC 15589 / NCIMB 2235): trmD (A9WP47)
- Rhizobium etli (strain ATCC 51251 / DSM 11541 / JCM 21823 / NBRC 15573 / CFN 42): trmD (Q2K380)
- Rhizobium johnstonii (strain DSM 114642 / LMG 32736 / 3841) (Rhizobium leguminosarum bv. viciae): trmD (Q1MAK3)
- Rhizobium meliloti (strain 1021) (Ensifer meliloti) (Sinorhizobium meliloti): trmD (Q92L41)
- Rhizorhabdus wittichii (strain DSM 6014 / CCUG 31198 / JCM 15750 / NBRC 105917 / EY 4224 / RW1) (Sphingomonas wittichii): trmD (A5V9Q2)
- Rhodococcus jostii (strain RHA1): trmD (Q0S2C5)
- Rhodopirellula baltica (strain DSM 10527 / NCIMB 13988 / SH1): trmD (Q7TTY8)
- Rhodopseudomonas palustris (strain ATCC BAA-98 / CGA009): trmD (Q6ND67)
- Rhodopseudomonas palustris (strain BisB18): trmD (Q21CT7)
- Rhodopseudomonas palustris (strain HaA2): trmD (Q2J399)
- Rhodopseudomonas palustris (strain TIE-1): trmD (B3Q854)
- Rhodospirillum rubrum (strain ATCC 11170 / ATH 1.1.1 / DSM 467 / LMG 4362 / NCIMB 8255 / S1): trmD (Q2RV57)
- Rickettsia africae (strain ESF-5): trmD (C3PME7)
- Rickettsia akari (strain Hartford): trmD (A8GM73)
- Rickettsia bellii (strain RML369-C): trmD (Q1RH66)
- Rickettsia conorii (strain ATCC VR-613 / Malish 7): trmD (Q92JB6)
- Rickettsia felis (strain ATCC VR-1525 / URRWXCal2) (Rickettsia azadi): trmD (Q4UNA8)
- Rickettsia peacockii (strain Rustic): trmD (C4K1C8)
- Rickettsia prowazekii (strain Madrid E): trmD (Q9ZE37)
- Rickettsia rickettsii (strain Iowa): trmD (B0BW78)
- Rickettsia rickettsii (strain Sheila Smith): trmD (A8GQT2)
- Rickettsia typhi (strain ATCC VR-144 / Wilmington): trmD (Q68XX9)
- Roseobacter denitrificans (strain ATCC 33942 / OCh 114) (Erythrobacter sp. (strain OCh 114)) (Roseobacter denitrificans): trmD (Q16AP1)
- Ruegeria pomeroyi (strain ATCC 700808 / DSM 15171 / DSS-3) (Silicibacter pomeroyi): trmD (Q5LNE6)
- Ruegeria sp. (strain TM1040) (Silicibacter sp.): trmD (Q1GDC3)
- Ruminiclostridium cellulolyticum (strain ATCC 35319 / DSM 5812 / JCM 6584 / H10) (Clostridium cellulolyticum): trmD (B8I7T5)
- Saccharomyces cerevisiae (strain ATCC 204508 / S288c) (Baker's yeast): TRM5 (P38793)
- Saccharophagus degradans (strain 2-40 / ATCC 43961 / DSM 17024): trmD (Q21LG2)
- Saccharopolyspora erythraea (strain ATCC 11635 / DSM 40517 / JCM 4748 / NBRC 13426 / NCIMB 8594 / NRRL 2338): trmD (A4FME8)
- Salinibacter ruber (strain DSM 13855 / M31): trmD (Q2S234)
- Salinispora arenicola (strain CNS-205): trmD (A8M680)
- Salinispora tropica (strain ATCC BAA-916 / DSM 44818 / JCM 13857 / NBRC 105044 / CNB-440): trmD (A4X4H8)
- Salmonella agona (strain SL483): trmD (B5F287)
- Salmonella choleraesuis (strain SC-B67): trmD (Q57L31)
- Salmonella dublin (strain CT_02021853): trmD (B5FS07)
- Salmonella enteritidis PT4 (strain P125109): trmD (B5QUG2)
- Salmonella gallinarum (strain 287/91 / NCTC 13346): trmD (B5RD83)
- Salmonella heidelberg (strain SL476): trmD (B4TE51)
- Salmonella newport (strain SL254): trmD (B4T2B3)
- Salmonella paratyphi A (strain AKU_12601): trmD (B5BE92)
- Salmonella paratyphi A (strain ATCC 9150 / SARB42): trmD (Q5PFF8)
- Salmonella paratyphi C (strain RKS4594): trmD (C0PW17)
- Salmonella schwarzengrund (strain CVM19633): trmD (B4TS54)
- Salmonella typhi: trmD (Q8Z4I5)
- Salmonella typhimurium (strain LT2 / SGSC1412 / ATCC 700720): trmD (P36245)
- Schizosaccharomyces pombe (strain 972 / ATCC 24843) (Fission yeast): trm5 (Q8TFG7)
- Serratia marcescens: trmD (P36244)
- Serratia proteamaculans (strain 568): trmD (A8GA20)
- Shewanella amazonensis (strain ATCC BAA-1098 / SB2B): trmD (A1S3Z2)
- Shewanella baltica (strain OS155 / ATCC BAA-1091): trmD (A3D1W7)
- Shewanella baltica (strain OS185): trmD (A6WKR8)
- Shewanella baltica (strain OS195): trmD (A9L5P7)
- Shewanella baltica (strain OS223): trmD (B8EBP1)
- Shewanella denitrificans (strain OS217 / ATCC BAA-1090 / DSM 15013): trmD (Q12KJ5)
- Shewanella frigidimarina (strain NCIMB 400): trmD (Q07Z07)
- Shewanella halifaxensis (strain HAW-EB4): trmD (B0TJ77)
- Shewanella loihica (strain ATCC BAA-1088 / PV-4): trmD (A3QBT8)
- Shewanella oneidensis (strain ATCC 700550 / JCM 31522 / CIP 106686 / LMG 19005 / NCIMB 14063 / MR-1): trmD (Q8CX44)
- Shewanella pealeana (strain ATCC 700345 / ANG-SQ1): trmD (A8H1E1)
- Shewanella piezotolerans (strain WP3 / JCM 13877): trmD (B8CQI2)
- Shewanella putrefaciens (strain CN-32 / ATCC BAA-453): trmD (A4Y4L5)
- Shewanella sediminis (strain HAW-EB3): trmD (A8FSE9)
- Shewanella sp. (strain ANA-3): trmD (A0KZM1)
- Shewanella sp. (strain MR-4): trmD (Q0HGB0)
- Shewanella sp. (strain MR-7): trmD (Q0HSK3)
- Shewanella sp. (strain W3-18-1): trmD (A1RMB6)
- Shewanella woodyi (strain ATCC 51908 / MS32): trmD (B1KI70)
- Shigella boydii serotype 18 (strain CDC 3083-94 / BS512): trmD (B2TYM9)
- Shigella boydii serotype 4 (strain Sb227): trmD (Q31XD8)
- Shigella dysenteriae serotype 1 (strain Sd197): trmD (Q32CY1)
- Shigella flexneri: trmD (P0A876)
- Shigella flexneri serotype 5b (strain 8401): trmD (Q0T175)
- Shigella sonnei (strain Ss046): trmD (Q3YYN1)
- Shouchella clausii (strain KSM-K16) (Alkalihalobacillus clausii): trmD (Q5WFN6)
- Sodalis glossinidius (strain morsitans): trmD (Q2NVK2)
- Sorangium cellulosum (strain So ce56) (Polyangium cellulosum (strain So ce56)): trmD (A9F3N2)
- Sorghum bicolor (Sorghum) (Sorghum vulgare): Sb04g025390 (C5XX79)
- Sphingopyxis alaskensis (strain DSM 13593 / LMG 18877 / RB2256) (Sphingomonas alaskensis): trmD (Q1GPJ7)
- Spiroplasma kunkelii: trmD (Q6XYU1)
- Staphylococcus aureus (strain COL): trmD (Q5HGJ2)
- Staphylococcus aureus (strain JH1): trmD (A6U159)
- Staphylococcus aureus (strain JH9): trmD (A5ISC5)
- Staphylococcus aureus (strain MRSA252): trmD (Q6GHJ5)
- Staphylococcus aureus (strain MSSA476): trmD (Q6G9X3)
- Staphylococcus aureus (strain MW2): trmD (Q8NX06)
- Staphylococcus aureus (strain Mu3 / ATCC 700698): trmD (A7X1L0)
- Staphylococcus aureus (strain Mu50 / ATCC 700699): trmD (P66970)
- Staphylococcus aureus (strain N315): trmD (P66971)
- Staphylococcus aureus (strain NCTC 8325 / PS 47): trmD (Q2FZ43)
- Staphylococcus aureus (strain Newman): trmD (A6QGE0)
- Staphylococcus aureus (strain USA300): trmD (Q2FHJ8)
- Staphylococcus aureus (strain bovine RF122 / ET3-1): trmD (Q2YXM5)
- Staphylococcus carnosus (strain TM300): trmD (B9DPK1)
- Staphylococcus epidermidis (strain ATCC 12228 / FDA PCI 1200): trmD (Q8CQL4)
- Staphylococcus epidermidis (strain ATCC 35984 / DSM 28319 / BCRC 17069 / CCUG 31568 / BM 3577 / RP62A): trmD (Q5HPV1)
- Staphylococcus haemolyticus (strain JCSC1435): trmD (Q4L5U2)
- Staphylococcus saprophyticus subsp. saprophyticus (strain ATCC 15305 / DSM 20229 / NCIMB 8711 / NCTC 7292 / S-41): trmD (Q49X26)
- Stenotrophomonas maltophilia (strain K279a): trmD (B2FUB5)
- Stenotrophomonas maltophilia (strain R551-3): trmD (B4SPH3)
- Streptococcus agalactiae serotype III (strain NEM316): trmD (Q8E4H7)
- Streptococcus agalactiae serotype Ia (strain ATCC 27591 / A909 / CDC SS700): trmD (Q3K0F8)
- Streptococcus agalactiae serotype V (strain ATCC BAA-611 / 2603 V/R): trmD (Q8CX07)
- Streptococcus equi subsp. equi (strain 4047): trmD (C0M748)
- Streptococcus equi subsp. zooepidemicus (strain H70): trmD (C0MEI3)
- Streptococcus equi subsp. zooepidemicus (strain MGCS10565): trmD (B4U395)
- Streptococcus gordonii (strain Challis / ATCC 35105 / BCRC 15272 / CH1 / DL1 / V288): trmD (A8AXT6)
- Streptococcus mutans serotype c (strain ATCC 700610 / UA159): trmD (Q8DUN6)
- Streptococcus pneumoniae (strain 70585): trmD (C1C6C0)
- Streptococcus pneumoniae (strain ATCC 700669 / Spain 23F-1): trmD (B8ZND2)
- Streptococcus pneumoniae (strain ATCC BAA-255 / R6): trmD (Q8CWS4)
- Streptococcus pneumoniae (strain CGSP14): trmD (B2INF6)
- Streptococcus pneumoniae (strain Hungary19A-6): trmD (B1IAV3)
- Streptococcus pneumoniae (strain JJA): trmD (C1CDC7)
- Streptococcus pneumoniae (strain P1031): trmD (C1CJM5)
- Streptococcus pneumoniae (strain Taiwan19F-14): trmD (C1CSA6)
- Streptococcus pneumoniae serotype 19F (strain G54): trmD (B5E3G1)
- Streptococcus pneumoniae serotype 2 (strain D39 / NCTC 7466): trmD (Q04LC5)
- Streptococcus pneumoniae serotype 4 (strain ATCC BAA-334 / TIGR4): trmD (Q97RM4)
- Streptococcus pyogenes serotype M1: trmD (Q9A0B6)
- Streptococcus pyogenes serotype M12 (strain MGAS9429): trmD (Q1JMB3)
- Streptococcus pyogenes serotype M18 (strain MGAS8232): trmD (Q8P1F3)
- Streptococcus pyogenes serotype M2 (strain MGAS10270): trmD (Q1JHF6)
- Streptococcus pyogenes serotype M28 (strain MGAS6180): trmD (Q48U55)
- Streptococcus pyogenes serotype M3 (strain ATCC BAA-595 / MGAS315): trmD (P0DG20)
- Streptococcus pyogenes serotype M3 (strain SSI-1): trmD (P0DG21)
- Streptococcus pyogenes serotype M4 (strain MGAS10750): trmD (Q1J777)
- Streptococcus pyogenes serotype M5 (strain Manfredo): trmD (A2RF48)
- Streptococcus pyogenes serotype M6 (strain ATCC BAA-946 / MGAS10394): trmD (Q5XCQ3)
- Streptococcus sanguinis (strain SK36): trmD (A3CNE6)
- Streptococcus suis (strain 05ZYH33): trmD (A4VUJ7)
- Streptococcus suis (strain 98HAH33): trmD (A4W0T9)
- Streptococcus thermophilus (strain ATCC BAA-250 / LMG 18311): trmD (Q5M3J5)
- Streptococcus thermophilus (strain ATCC BAA-491 / LMD-9): trmD (Q03JS1)
- Streptococcus thermophilus (strain CNRZ 1066): trmD (Q5LYY2)
- Streptococcus uberis (strain ATCC BAA-854 / 0140J): trmD (B9DRW6)
- Streptomyces avermitilis (strain ATCC 31267 / DSM 46492 / JCM 5070 / NBRC 14893 / NCIMB 12804 / NRRL 8165 / MA-4680): trmD (Q82JW3)
- Streptomyces coelicolor (strain ATCC BAA-471 / A3(2) / M145): trmD (P0A4P1)
- Streptomyces lividans: trmD (P0A4P2)
- Stutzerimonas stutzeri (strain A1501) (Pseudomonas stutzeri): trmD (A4VIT7)
- Sulfurihydrogenibium sp. (strain YO3AOP1): trmD (B2V6N2)
- Sulfurimonas denitrificans (strain ATCC 33889 / DSM 1251) (Thiomicrospira denitrificans (strain ATCC 33889 / DSM 1251)): trmD (Q30TE6)
- Sulfurovum sp. (strain NBC37-1): trmD (A6Q772)
- Symbiobacterium thermophilum (strain DSM 24528 / JCM 14929 / IAM 14863 / T): trmD (Q67PD8)
- Synechococcus elongatus (strain ATCC 33912 / PCC 7942 / FACHB-805) (Anacystis nidulans R2): trmD (Q31L04)
- Synechococcus sp. (strain ATCC 27144 / PCC 6301 / SAUG 1402/1) (Anacystis nidulans): trmD (Q5N0W7)
- Synechococcus sp. (strain CC9311): trmD (Q0IC33)
- Synechococcus sp. (strain JA-2-3B'a(2-13)) (Cyanobacteria bacterium Yellowstone B-Prime): trmD (Q2JM55)
- Synechococcus sp. (strain JA-3-3Ab) (Cyanobacteria bacterium Yellowstone A-Prime): trmD (Q2JTR0)
- Synechococcus sp. (strain RCC307): trmD (A5GUS1)
- Synechococcus sp. (strain WH7803): trmD (A5GMI5)
- Synechocystis sp. (strain ATCC 27184 / PCC 6803 / Kazusa): trmD (P72828)
- Syntrophomonas wolfei subsp. wolfei (strain DSM 2245B / Goettingen): trmD (Q0AWV7)
- Syntrophotalea carbinolica (strain DSM 2380 / NBRC 103641 / GraBd1) (Pelobacter carbinolicus): trmD (Q3A2E7)
- Syntrophus aciditrophicus (strain SB): trmD (Q2LVU2)
- Thalassiosira pseudonana (Marine diatom) (Cyclotella nana): THAPSDRAFT_268027 (B8BQY5)
- Theileria annulata: TA17855 (Q4UB74)
- Theileria parva (East coast fever infection agent): TP03_0709 (Q4MYY2)
- Thermobifida fusca (strain YX): trmD (Q47S64)
- Thermodesulfovibrio yellowstonii (strain ATCC 51303 / DSM 11347 / YP87): trmD (B5YK96)
- Thermomicrobium roseum (strain ATCC 27502 / DSM 5159 / P-2): trmD (B9KXN9)
- Thermosipho africanus (strain TCF52B): trmD (B7IEQ5)
- Thermosipho melanesiensis (strain DSM 12029 / CIP 104789 / BI429): trmD (A6LNY6)
- Thermosynechococcus vestitus (strain NIES-2133 / IAM M-273 / BP-1): trmD (Q8CWM2)
- Thermotoga maritima (strain ATCC 43589 / DSM 3109 / JCM 10099 / NBRC 100826 / MSB8): trmD (Q9X1Q5)
- Thermotoga petrophila (strain ATCC BAA-488 / DSM 13995 / JCM 10881 / RKU-1): trmD (A5IM14)
- Thermotoga sp. (strain RQ2): trmD (B1LB78)
- Thermus thermophilus (strain ATCC 27634 / DSM 579 / HB8): trmD (Q5SJH6)
- Thermus thermophilus (strain ATCC BAA-163 / DSM 7039 / HB27): trmD (Q72JU8)
- Thiobacillus denitrificans (strain ATCC 25259 / T1): trmD (Q3SGC2)
- Tolumonas auensis (strain DSM 9187 / NBRC 110442 / TA 4): trmD (C4LD25)
- Treponema denticola (strain ATCC 35405 / DSM 14222 / CIP 103919 / JCM 8153 / KCTC 15104): trmD (Q73PB5)
- Treponema pallidum (strain DSM 117211 / Nichols): trmD (O83878)
- Trichodesmium erythraeum (strain IMS101): trmD (Q113W0)
- Trichomonas vaginalis (strain ATCC PRA-98 / G3): TVAG_038970 (A2E5K9)
- Trichormus variabilis (strain ATCC 29413 / PCC 7937) (Anabaena variabilis): trmD (Q3MC52)
- Tropheryma whipplei (strain TW08/27) (Whipple's bacillus): trmD (Q820Z0)
- Tropheryma whipplei (strain Twist) (Whipple's bacillus): trmD (Q820Y0)
- Trypanosoma cruzi (strain CL Brener): Tc00.1047053503473.20 (Q4CNL4), Tc00.1047053506743.170 (Q4DPN8)
- Tuber melanosporum (strain Mel28) (Perigord black truffle): TRM5 (D5GN29)
- Ureaplasma parvum serovar 3 (strain ATCC 27815 / 27 / NCTC 11736): trmD (B1AJK8)
- Ureaplasma parvum serovar 3 (strain ATCC 700970): trmD (Q9PPS2)
- Ureaplasma urealyticum serovar 10 (strain ATCC 33699 / Western): trmD (B5ZC78)
- Vibrio atlanticus (strain LGP32) (Vibrio splendidus (strain Mel32)): trmD (B7VK27)
- Vibrio campbellii (strain ATCC BAA-1116): trmD (A7MYV2)
- Vibrio cholerae serotype O1 (strain ATCC 39315 / El Tor Inaba N16961): trmD (Q9KUF8)
- Vibrio cholerae serotype O1 (strain ATCC 39541 / Classical Ogawa 395 / O395): trmD (A5F9A9)
- Vibrio cholerae serotype O1 (strain M66-2): trmD (C3LS53)
- Vibrio parahaemolyticus serotype O3:K6 (strain RIMD 2210633): trmD (Q87LT0)
- Vibrio vulnificus (strain CMCP6): trmD (Q8CWK5)
- Vibrio vulnificus (strain YJ016): trmD (Q7M7J0)
- Vitis vinifera (Grape): VIT_19s0014g03930 (F6H2F8), VIT_11s0016g04350 (F6HH45)
- Wolbachia pipientis subsp. Culex pipiens (strain wPip): trmD (B3CM65)
- Wolbachia pipientis wMel: trmD (Q73GD5)
- Wolbachia sp. subsp. Brugia malayi (strain TRS): trmD (Q5GT55)
- Wolbachia sp. subsp. Drosophila simulans (strain wRi): trmD (C0R443)
- Wolinella succinogenes (strain ATCC 29543 / DSM 1740 / CCUG 13145 / JCM 31913 / LMG 7466 / NCTC 11488 / FDC 602W) (Vibrio succinogenes): trmD (Q7MA04)
- Xanthomonas campestris pv. campestris (strain 8004): trmD (Q4US84)
- Xanthomonas campestris pv. campestris (strain ATCC 33913 / DSM 3586 / NCPPB 528 / LMG 568 / P 25): trmD (Q8PBC1)
- Xanthomonas campestris pv. campestris (strain B100): trmD (B0RXD7)
- Xanthomonas citri pv. citri (strain 306): trmD (Q8PMY1)
- Xanthomonas euvesicatoria pv. vesicatoria (strain 85-10) (Xanthomonas campestris pv. vesicatoria): trmD (Q3BVY8)
- Xanthomonas oryzae pv. oryzae (strain KACC10331 / KXO85): trmD (Q5H390)
- Xanthomonas oryzae pv. oryzae (strain MAFF 311018): trmD (Q2P651)
- Xanthomonas oryzae pv. oryzae (strain PXO99A): trmD (B2SJV1)
- Xenopus tropicalis (Western clawed frog) (Silurana tropicalis): trmt5 (F6VSS6)
- Xylella fastidiosa (strain 9a5c): trmD (Q9PH37)
- Xylella fastidiosa (strain M23): trmD (B2I6A8)
- Xylella fastidiosa (strain Temecula1 / ATCC 700964): trmD (Q87F54)
- Yarrowia lipolytica (strain CLIB 122 / E 150) (Yeast) (Candida lipolytica): TRM5 (Q6CA67)
- Yersinia enterocolitica serotype O:8 / biotype 1B (strain NCTC 13174 / 8081): trmD (A1JK25)
- Yersinia pestis: trmD (Q8ZBU9)
- Yersinia pestis (strain Pestoides F): trmD (A4TQ64)
- Yersinia pestis bv. Antiqua (strain Angola): trmD (A9R0U3)
- Yersinia pestis bv. Antiqua (strain Antiqua): trmD (Q1C409)
- Yersinia pestis bv. Antiqua (strain Nepal516): trmD (Q1CLJ3)
- Yersinia pseudotuberculosis serotype I (strain IP32953): trmD (Q66E57)
- Yersinia pseudotuberculosis serotype IB (strain PB1/+): trmD (B2K5Z0)
- Yersinia pseudotuberculosis serotype O:1b (strain IP 31758): trmD (A7FLQ5)
- Yersinia pseudotuberculosis serotype O:3 (strain YPIII): trmD (B1JJ89)
- Zymomonas mobilis subsp. mobilis (strain ATCC 31821 / ZM4 / CP4): trmD (Q5NNK8)

This is EC 2.1.1.228, tRNA (guanine(37)-N(1))-methyltransferase.
Other names: transfer RNA (m(1)G(37)) methyltransferase; tRNA (m(1)G(37)) methyltransferase; tRNA-(N(1)G37) methyltransferase
Class: Transferases (EC 2.-.-.-) > Transferring one-carbon groups (EC 2.1.-.-) > Methyltransferases (EC 2.1.1.-)
Comments:
- This enzyme is important for the maintenance of the correct reading frame during translation.
- Unlike TrmD from Escherichia coli, which recognizes the G(36)pG(37) motif preferentially, the human enzyme (encoded by TRMT5) also methylates inosine at position 37.
- Formerly EC 2.1.1.31. (part 2 of 2)
